Jup: innate immunity interactions
Curated in InnateDB. Organism: Mus musculus.

- Cdh5 interacts with Jup (physical association). coimmunoprecipitation, lung, PMID 24487320
- Jup interacts with Pecam1 (physical association). anti bait coimmunoprecipitation, hemangioendothelioma cell, PMID 10801826